RAB11A
Organism: Homo sapiens

Complexes listed under this subunit:
1. RAB11A x2, RAB3IP x2 [PDB; PDB:4uj5]
2. RAB11A x2 [PDB; PDB:6iy1, PDB:1oiv, PDB:5ez5]
3. RAB11A x2, MYO5B x2 [PDB; PDB:4lwz, PDB:4lx0]
4. SH3BP5 x4, RAB11A x4 [PDB; PDB:6ixv, PDB:6djl]
5. RAB11FIP3 x2, RAB11A x2 [PDB; PDB:2hv8, PDB:2d7c]
6. RAB11A x2, RAB11FIP2 x2 [PDB; PDB:2gzh, PDB:2gzd, PDB:4c4p]
7. RAB11A-SPG33 complex: RAB11A, ZFYVE27 [CORUM; PMID 21976701]
8. RAB11FIP3 x8, RAB11A x8, RAB3IP x8 [PDB; PDB:4uj4, PDB:4uj3]
9. KIAA1468-OSBP-RAB11A complex: OSBP, RAB11A, RELCH [CORUM; PMID 29514919]
10. ProTalpha C8 complex: PTMA, ANP32A, RAB11A, ANP32B [CORUM; PMID 29106904]
11. RAB11FIP1-RAB11A complex: RAB11A, RAB11FIP1 [CORUM, Compleat; PMID 15181150]
12. myosin-Vb-Rab11-FIP2-Rab11a complex: RAB11A, RAB11FIP2, MYO5B [CORUM; PMID 12393859]